IRAK4 deficiency (TLR2/4)

Organism: Homo sapiens
Source: Reactome R-HSA-5603041

Part of: Defects in Toll-like Receptor Cascades

Interleukin-1 receptor-associated kinase 4 (IRAK4) is a serine/threonine kinase, that mediates activation of transcriptional factors such as NFkB and AP1 downstream of IL-1 receptors and all toll like receptors (TLR) except for TLR3 (Suzuki N et al. 2002). IRAK4 is recruited to the TLR receptor complex through a homophilic interaction of the death domains of IRAK4 and adaptor myeloid differentiation factor 88 protein (MyD88) (Motshwene PG et al. 2009; Lin SC et al. 2010). Studies have identified patients with an autosomal recessive (AR) form of IRAK4 deficiency, a health condition with clinical manifestation in infancy or early childhood, that predisposes affected patients to recurrent pyogenic bacterial infection (e.g., Streptococcus pneumoniae and Staphylococcus aureus) (Picard C et al. 2003; Ku CL et al. 2007; Picard C et al. 2010; Picard C et al. 2011). Leukocytes derived from IRAK4-deficient patients display a lack of production of inflammatory cytokines such as TNF alpha, IL-6 and IL-1 beta by whole blood or a lack of CD62 ligand (CD62L) shedding from granulocytes following activation with the most TLR agonists including those of TLR1/2 (Pam3CSK4), TLR2/6 (Pam2CSK4) and TLR4 (LPS) (Picard C et al. 2003; McDonald DR et al. 2006; Ku CL et al. 2007). However, LPS-induced TLR4-mediated production of some cytokines (IL8 and MIP-1beta) was reduced but not abolished (Ku CL et al. 2007). LPS-stimulated induction of type I IFN via MyD88-IRAK4 independent signaling axis was normal or weakly affected suggesting that TLR4 could induce some responses in IRAK4 deficient patients(Yang K et al. 2005).
Patients with AR IRAK4 deficiency were found to bear homozygous or compound heterozygous mutations in the IRAK4 gene (Picard C et al. 2003; Ku CL et al. 2007; McDonald DR et al. 2006). Here we describe selected mutations, that have been functionally characterized. Cell-based assay as well as in vitro protein-interaction analyses with IRAK4 variants showed that the loss-of-function of defective IRAK4 is caused by either loss of protein production (reported for IRAK4 Q293* and E402*) or an impaired interaction with MyD88 as shown for missense mutation IRAK4 R12C (Ku CL et al. 2007; Yamamoto T et al. 2014).
Besides defective TLR2/4 mediated signaling, the Reactome module describes the impact of functional deficiency of IRAK4 on TLR5 pathways. The module does not include defective TLR7, TLR8 and TLR9 signaling events, which are associated mostly with viral infections, although studies using patient-derived blood cells showed abolished cytokine production by peripheral blood mononuclear cells (PBMCs) and lack of CD62 ligand (CD62L) shedding from granulocytes in response to TLR7-9 agonists (McDonald DR et al. 2006; von Bernuth H et al. 2006; Ku CL et al. 2007). In addition to the TLR-NFkappaB signaling axis, endosomic TLR7-9 activates IFN-alpha/beta and IFN-gamma responses and these are also impaired in IRAK4-deficient PBMC (Yang K et al. 2005). Nevertheless, IFN-alpha/beta and -gamma production in IRAK-4-deficient blood cells in response to 9 of 11 viruses was normal or weakly affected, suggesting that IRAK-4-deficient patients may control viral infections by TLR7-9-independent production of IFNs such as IRAK4-independent antiviral RIGI and MDA5 pathways (Yang K et al. 2005). So it is not yet possible to annotate a definitive molecular pathway between IRAK-4 deficiency and changes in TLR7-9 signaling.
References, PMID: 24316379, 21057262, 12297423, 17142536, 12637671, 15069402, 21734245, 17157666, 18669862, 16286015, 19592493, 17893200, 20485341

Steps:

Step 1. Defective IRAK4 does not bind MyD88:MAL:BTK:activated TLR2/4
Autosomal recessive IRAK4 deficiency leads to impaired TLR responses in leukocytes and is associated with increased susceptibility to pyogenic bacterial infections in childhood (Picard C et al. 2010, 2011; Medvedev AE et al. 2003; Yamamoto T et al. 2014). Here we describe two nonsense mutations IRAK4 Q293* and IRAK4 E402* that create premature stop codons leading to abolished IRAK4 production (Picard C et al. 2003; Ku CL et al. 2007; Yamamoto T et al. 2014). This Reactome event also describes the missense IRAK4 R12C variant with protein level comparable to wild type (WT) when expressed in human embryonic kidney 293 (HEK293T) cells (Ku CL et al. 2007; Yamamoto T et al. 2014). Analytical gel filtration of recombinant WT or mutant IRAK4 and MyD88 proteins revealed that IRAK4 R12C failed to form a complex with MyD88. These results are in agreement with a nuclear magnetic resonance (NMR) titration study that showed a lower affinity of IRAK4 R12C variant towards 1H-15N-labeled MyD88 N-terminal domain (Yamamoto T et al. 2014). These IRAK4 variants (Q293*, E402* and R12C) have been shown to compromise TLR2 and TLR4 signaling in response to their agonists Pam3CSK4 (TLR1/2), Pam2CSK4 (TLR2/6) and LPS (TLR4) (Ku CL et al. 2007; Yamamoto T et al. 2014; De S et al., 2018).
Failed reaction: it does not take place, and no products form. Normal inputs: oligo-MyD88:TIRAP:BTK:activated TLR [plasma membrane] + 4 IRAK4 variants [cytosol]
Where:
  oligo-MyD88:TIRAP:BTK:activated TLR = complex of activated TLR2/4:p-4Y-MAL:PI(4,5)P2:BTK, MyD88 oligomer
  activated TLR2/4:p-4Y-MAL:PI(4,5)P2:BTK = complex of 2 BTK, 2 p-4Y-TIRAP:PI(4,5)P2, Activated TLR1:2 or TLR 2:6 heterodimers or TLR4 homodimer
  p-4Y-TIRAP:PI(4,5)P2 = complex of p-4Y-TIRAP, PIP2
  p-4Y-TIRAP: with O4'-phospho-L-tyrosine at 86, O4'-phospho-L-tyrosine at 106, O4'-phospho-L-tyrosine at 159, O4'-phospho-L-tyrosine at 187
  PIP2 = 1-phosphatidyl-1D-myo-inositol 4,5-bisphosphate(5-)
  Activated TLR1:2 or TLR 2:6 heterodimers or TLR4 homodimer = any of TLR1:TLR2:TLR1/2 ligand:CD14, TLR6:TLR2:ligand:CD14:CD36, TLR4:LY96:LPS:CD14, TLR4:LY96:endogenous DAMP
  TLR1:TLR2:TLR1/2 ligand:CD14 = complex of TLR1:TLR2, TLR1:TLR2 ligand:CD14
  TLR1:TLR2 = complex of TLR2, TLR1
  TLR1:TLR2 ligand:CD14 = complex of GPI-N345-CD14, TLR1:TLR2 recognized ligand
  GPI-N345-CD14: with N-asparaginyl-glycosylphosphatidylinositolethanolamine at 345
  TLR1:TLR2 recognized ligand = any of PorB Homotrimer, Triacyl lipopeptide
  PorB Homotrimer = complex of 3 Major outer membrane protein P (porB)
  TLR6:TLR2:ligand:CD14:CD36 = complex of TLR6/2 ligand:CD14:CD36, TLR6:TLR2
  TLR6/2 ligand:CD14:CD36 = complex of TLR6:TLR2 recognized ligand, GPI-N345-CD14, 4xPalmC-CD36
  TLR6:TLR2 recognized ligand = any of Clostridial peptidoglycan, Diacyl lipopeptide, LTA, mip
  Clostridial peptidoglycan = peptidoglycan
  LTA = lipoteichoic acid
  4xPalmC-CD36: with S-palmitoyl-L-cysteine at 3, S-palmitoyl-L-cysteine at 464, S-palmitoyl-L-cysteine at 466, S-palmitoyl-L-cysteine at 7
  TLR6:TLR2 = complex of TLR2, TLR6
  TLR4:LY96:LPS:CD14 = complex of 2 TLR4:LY96, 2 LPS, CD14
  TLR4:LY96 = complex of 2xN4GlycoAsn-LY96, 2xN4GlycoAsn-TLR4
  2xN4GlycoAsn-LY96: with N4-glycosyl-L-asparagine at 26, N4-glycosyl-L-asparagine at 114
  2xN4GlycoAsn-TLR4: with N4-glycosyl-L-asparagine at 526, N4-glycosyl-L-asparagine at 575
  LPS = lipopolysaccharide
  CD14 = any of CD14(20-345), GPI-N345-CD14
  TLR4:LY96:endogenous DAMP = any of HMGB1:TLR4:MD2, S100A1:TLR4:LY96, TLR4:MD2:calprotectin, TLR4:LY96:cleaved fibrinogen
  HMGB1:TLR4:MD2 = complex of TLR4:LY96, HC23,45-HMGB1
  HC23,45-HMGB1: with L-cystine (cross-link) at 23
  S100A1:TLR4:LY96 = complex of TLR4:LY96, S100A1 dimer:Ca(2+)
  S100A1 dimer:Ca(2+) = complex of 4 Ca2+, 2 S100A1
  TLR4:MD2:calprotectin = complex of calprotectin, TLR4:LY96
  calprotectin = complex of S100A8, S100A9
  TLR4:LY96:cleaved fibrinogen = complex of TLR4:LY96, FGA, FGB, FGG
  FGA, FGB, FGG = any of FGA(20-35), FGB(31-44), FGG
  MyD88 oligomer = complex of 6 MyD88
  IRAK4 variants = any of IRAK4 E402*, IRAK4 Q293*, IRAK4 R12C
References, PMID: 24316379, 21057262, 21734245, 12637671, 30115681, 12925671, 17878374, 17893200

Participating genes (18): BTK, CD14, CD36, FGA, FGB, FGG, HMGB1, IRAK4, LY96, MYD88, S100A1, S100A8, S100A9, TIRAP, TLR1, TLR2, TLR4, TLR6
Neisseria meningitidis MC58 genes: porB
Chlamydia trachomatis D/UW-3/CX genes: mip